3-morpholinopropyl isothiocyanate
Homo sapiens, Comparative Toxicogenomics Database, MeSH C527796

3-morpholinopropyl isothiocyanate results in increased expression of mRNA:
- GSTP1, NQO1 (PMID 20498004)

3-morpholinopropyl isothiocyanate results in increased expression of protein:
- GSTP1, NFE2L2 (PMID 20498004)

3-morpholinopropyl isothiocyanate results in decreased expression of protein:
- KEAP1 (PMID 20498004)
